# psd-1, Protein PSD-1 (Caenorhabditis elegans)

Lipid-related gene in the LIPID MAPS Proteome Database (LMP007824). Gene ID 176027. UniProt Q10949.

Synonyms: CELE_B0361.5
Alternate names: Protein PSD-1
EC Number: 4.1.1.65
Catalytic Activity: Phosphatidyl-L-serine = phosphatidylethanolamine + CO(2).
Cofactor: Name=pyruvoyl group; Xref=ChEBI:CHEBI:45360; Evidence={ECO:0000250};
Pathway: Phospholipid metabolism; phosphatidylethanolamine biosynthesis; phosphatidylethanolamine from CDP-diacylglycerol: step 2/2.
Similarity: Belongs to the phosphatidylserine decarboxylase family. {ECO:0000305}.
KEGG pathways: Glycerophospholipid metabolism; Metabolic pathways
Reactome pathways: Glycerophospholipid biosynthesis; Synthesis of PE
GO function: phosphatidylserine decarboxylase activity (IEA)
GO process: phosphatidylethanolamine biosynthetic process (IEA)
Domains: Phosphatidylserine decarboxylase-related